S-adenosyl-L-methionine biosynthesis in Acidiphilium cryptum (strain JF-5)

Class: Amino-acid biosynthesis

Sub-pathway: S-adenosyl-L-methionine from L-methionine
Step 1 of 1: S-adenosylmethionine synthase, gene metK (Acry_1054), UniProt A5FXD8, EC 2.5.1.6
  L-methionine + ATP + H2O = S-adenosyl-L-methionine + phosphate + diphosphate [RHEA:21080]
  Cofactors: Mg(2+), K(+)
  Location: Cytoplasm
  Function: Catalyzes the formation of S-adenosylmethionine (AdoMet) from methionine and ATP. The overall synthetic reaction is composed of two sequential steps, AdoMet formation and the subsequent tripolyphosphate hydrolysis which occurs prior to release of AdoMet from the enzyme.
  Evidence for the pathway: by sequence model
